mycolactone side chain polyketide synthase
KEGG ortholog K16419
Symbol: mlsB

[Pathways]
- Type I polyketide structures (map01052)

[Functional classification]
- KEGG Orthology (KO) > Brite Hierarchies > Protein families: metabolism > Polyketide biosynthesis proteins
- Polyketide biosynthesis proteins > Polyketide synthase (PKS) > Modular type I PKS > cis-AT PKS > Mycolactone PKS

[References]
- Stinear TP et al. Giant plasmid-encoded polyketide synthases produce the macrolide toxin of Mycobacterium ulcerans. Proc Natl Acad Sci U S A 101:1345-9 (2004) doi:10.1073/pnas.0305877101
- Pidot SJ et al. Deciphering the genetic basis for polyketide variation among mycobacteria producing mycolactones. BMC Genomics 9:462 (2008) doi:10.1186/1471-2164-9-462
